Organism: Homo sapiens

Regulation collected from pathway and interaction resources:
TP53 (Cellular tumor antigen p53) induces transcription of [this gene product] [TransmiR; PMID 26886852]

Target: hsa-miR-3661
Identifier: MIMAT0018082